Pathway figure: Proposed model explaining upregulation of CREB expression by RA in NHTBE cells
Paper: Sp1 Upregulates cAMP Response Element-Binding Protein Expression During Retinoic Acid-Induced Mucous Differentiation of Normal Human Bronchial Epithelial Cells. Jeong Soo Hong, et al. Biochem J. ;410(1):49-61. PMC3051184, Figure 9
Possible Homo sapiens genes, matched automatically to the figure's text: SP1, SP2, 108348018, 108348016

Caption: A proposed model explaining upregulation of CREB expression by RA in NHTBE cells. In this model, RA rapidly activates protein kinase C and transmits an activation signal to phosphorylate nuclear CREB via the Ras/ERK/Rsk pathway, thereby increasing its transactivation activity. A basal CREB regulation of the positive feedback loop is constituted by induction of CREB, which is consequently activated by RA binding of CRE motifs. In addition, Sp1 protein, which is increased by RA, binds to Sp1-binding sites in the CREB promoter region to further activate transcription of CREB genes.
